Relations of Homo sapiens SLC48A1 in Comparative Toxicogenomics Database, through Pathway Commons
This database curates links between chemicals and genes. Its gene-to-gene pairs are inferred by rule, often only because both genes are linked to the same chemical, so the cited papers may not show a direct effect.

SLC48A1 has its expression controlled by INS [PMID 28628672]; TGFB1 [PMID 30165855].
SLC48A1 is affected by 17beta-estradiol [PMID 30165855]; 3-isobutyl-1-methyl-7H-xanthine [PMID 28628672]; 5-fluorouracil [PMID 16584549]; Arsenic Trioxide [PMID 15725085, 15761015, 27829220]; N(alpha)-methyl-L-tryptophan [PMID 31054353]; S-(1,2-dichlorovinyl)-L-cysteine [PMID 35811015]; Zinc deficiency [PMID 16870260]; acrylamide [PMID 32763439]; aflatoxin B1 [PMID 20106945, 21632981, 21641981]; all-trans-retinoic acid [PMID 23724009]; benzo[a]pyrene [PMID 19770486, 21569818, 21632981, 21715664, 23178640, 25908611 and 2 more]; beta-naphthoflavone [PMID 32858204]; bisphenol A [PMID 25047013, 28628672, 35479511]; cadmium atom [PMID 35301059]; carbamazepine [PMID 25979313]; cisplatin [PMID 27392435]; clothianidin [PMID 31626844]; copper(II) sulfate [PMID 19549813]; curcumin [PMID 17198877]; cyclosporin A [PMID 20106945]; dexamethasone [PMID 28628672]; dicrotophos [PMID 28302478]; indometacin [PMID 28628672]; lead(0) [PMID 19921347, 28903495]; paracetamol [PMID 21420995, 22230336].
SLC48A1 is affected by sodium arsenite [PMID 24516582, 25493608]; sulforaphane [PMID 31838189]; sunitinib [PMID 31533062]; temozolomide [PMID 31758290]; urethane [PMID 28818685]; valproic acid [PMID 17963808, 23179753, 25979313, 28001369, 29154799]; zinc dichloride [PMID 16870260].